Pathway figure: Proposed role of CcpE in metabolite sensing and the information it transfers
Paper: Metabolic sensor governing bacterial virulence in Staphylococcus aureus. Yue Ding, et al. Proc Natl Acad Sci U S A. 2014 Nov 18;111(46):E4981-E4990. PMC4246259, F7
Automatic matches of the figure's words to Homo sapiens gene names (unchecked): PTPN5

Caption: Proposed role of CcpE in metabolite sensing and the information it transfers. Through the use of citrate as a key inducer, S. aureus CcpE is involved in the regulation of TCA-cycle activity, the production of staphyloxanthin, iron acquisition, virulence gene expression, and bacterial virulence, as described in the main text. CitZ, citrate synthase; CitB, aconitase; CitC, isocitrate dehydrogenase. CitB is the second enzyme of the TCA cycle and is responsible for the interconversion of citrate to isocitrate. Acetyl-CoA is the precursor for staphyloxanthin production via the mevalonate pathway (). Lactate facilitates the release of iron from the host iron-sequestering protein transferrin ().
